Left side:
- (4S)-4-phosphopentanoyl-CoA [(4S)-phosphopentanoyl-CoA(6−)]: CHEBI:747829; formula C26H39N7O21P4S, charge -6
Right side:
- (2E)-pentenoyl-CoA [(2E)-pentenoyl-CoA(4−)]: CHEBI:86160; formula C26H38N7O17P3S, charge -4; SMILES CC/C=C/C(=O)SCCNC(=O)CCNC(=O)[C@H](O)C(C)(C)COP(=O)([O-])OP(=O)([O-])OC[C@H]1O[C@@H](n2cnc3c(N)ncnc32)[C@H](O)[C@@H]1OP(=O)([O-])[O-]
- phosphate [hydrogenphosphate]: CHEBI:43474; formula HO4P, charge -2; SMILES O=P([O-])([O-])O
Status: approved, chemically balanced.

Literature: PMID:39174697, PMID:40537578

These participants make up RHEA:88299: (4S)-4-phosphopentanoyl-CoA = (2E)-pentenoyl-CoA + phosphate
